MNXR148531: imidazole-4-acetate:5-phosphoribosyl-diphosphate ligase (ADP- and pyrophosphate- forming)

Reaction: 5-phospho-alpha-D-ribose 1-diphosphate + 2 H(+) + ATP + imidazole-4-acetate + H2O = diphosphate + ADP + 1-(5-Phosphoribosyl)imidazole-4-acetate + phosphate
Mass and charge balanced.
EC numbers: 6.3.4.8 (imidazoleacetate--phosphoribosyldiphosphate ligase)

The same reaction in each source database:
- KEGG R04068 (imidazole-4-acetate:5-phosphoribosyl-diphosphate ligase (ADP- and pyrophosphate- forming)): ATP + Imidazole-4-acetate + 5-Phospho-alpha-D-ribose 1-diphosphate + H2O <=> ADP + Orthophosphate + 1-(5-Phosphoribosyl)imidazole-4-acetate + Diphosphate
- MetaCyc 6.3.4.8-RXN: 5-phospho-alpha-D-ribose 1-diphosphate + 4-imidazoleacetate + ATP + H2O => phosphate + diphosphate + 1-(5-phosphoribosyl)imidazole-4-acetate + ADP + H+
- Rhea 16485: imidazole-4-acetate + 5-phospho-alpha-D-ribose 1-diphosphate + ATP + H2O = 1-(5-phosphoribosyl)imidazole-4-acetate + ADP + phosphate + diphosphate + H(+)
- ModelSEED rxn02855 (Imidazole-4-acetate:5-phosphoribosyl-diphosphate ligase (ADP- and pyrophosphate- forming); 5-phosphoribosylimidazoleacetate synthetase; Imidazole-4-acetate:5-phosphoribosyl-diphosphate ligase (ADP- and; R04068; imidazoleacetate-phosphoribosyldiphosphate ligase; imidazoleacetate:5-phosphoribosyl-diphosphate ligase (ADP- and diphosphate-forming); pyrophosphate- forming)): H2O + ATP + PRPP + 4-Imidazoleacetate = ADP + Phosphate + PPi + 2 H+ + 1-(5-Phosphoribosyl)imidazole-4-acetate
- ModelSEED rxn19011 (imidazoleacetate-phosphoribosyldiphosphate ligase; 5-phosphoribosylimidazoleacetate synthetase; 6.3.4.8-RXN.c; Imidazole-4-acetate:5-phosphoribosyl-diphosphate ligase (ADP- and; Imidazole-4-acetate:5-phosphoribosyl-diphosphate ligase (ADP- and pyrophosphate- forming); imidazoleacetate:5-phosphoribosyl-diphosphate ligase (ADP- and diphosphate-forming); pyrophosphate- forming)): H2O + ATP + PRPP + 4-Imidazoleacetate = ADP + Phosphate + PPi + 2 H+ + 1-(5-Phosphoribosyl)imidazole-4-acetate
